Organism: Rattus norvegicus (Rat)

Member: Fatty acid 2-hydroxylase, gene Fa2h, UniProt Q2LAM0, EC 1.14.18.-
  a 1,2-saturated fatty acid + 2 Fe(II)-[cytochrome b5] + O2 + 2 H(+) => a (R)-2-hydroxy fatty acid + 2 Fe(III)-[cytochrome b5] + H2O [RHEA:38855] PMID:17901466
  hexadecanoate + 2 Fe(II)-[cytochrome b5] + O2 + 2 H(+) => (R)-2-hydroxyhexadecanoate + 2 Fe(III)-[cytochrome b5] + H2O [RHEA:38551]
  octadecanoate + 2 Fe(II)-[cytochrome b5] + O2 + 2 H(+) => (R)-2-hydroxyoctadecanoate + 2 Fe(III)-[cytochrome b5] + H2O [RHEA:39815]
  docosanoate + 2 Fe(II)-[cytochrome b5] + O2 + 2 H(+) => 2-hydroxydocosanoate + 2 Fe(III)-[cytochrome b5] + H2O [RHEA:39819]
  tetracosanoate + 2 Fe(II)-[cytochrome b5] + O2 + 2 H(+) => (R)-2-hydroxytetracosanoate + 2 Fe(III)-[cytochrome b5] + H2O [RHEA:38559] PMID:17901466
  Cofactors: Zn(2+)
  Location: Endoplasmic reticulum membrane; Multi-pass membrane protein. Microsome membrane; Multi-pass membrane protein
  Function: Catalyzes the hydroxylation of free fatty acids at the C-2 position to produce 2-hydroxy fatty acids, which are building blocks of sphingolipids and glycosphingolipids common in neural tissue and epidermis (Probable). FA2H is stereospecific for the production of (R)-2-hydroxy fatty acids (By similarity). Plays an essential role in the synthesis of galactosphingolipids of the myelin sheath (PubMed:17901466). Responsible for the synthesis of sphingolipids and glycosphingolipids involved in the formation of epidermal lamellar bodies critical for skin permeability barrier (By similarity). Participates in the synthesis of glycosphingolipids and a fraction of type II wax diesters in sebaceous gland, specifically regulating hair follicle homeostasis. Involved in the synthesis of sphingolipids of plasma membrane rafts, controlling lipid raft mobility and trafficking of raft-associated proteins (By similarity).
  Evidence for the pathway: experimental (PMID:17901466)
Member: 2-hydroxyacylsphingosine 1-beta-galactosyltransferase, gene Ugt8, UniProt Q09426, EC 2.4.1.47
  an N-acylsphing-4-enine + UDP-alpha-D-galactose => a beta-D-galactosyl-(1<->1')-N-acylsphing-4-enine + UDP + H(+) [RHEA:13093] PMID:7694285, PMID:8713090
  N-(2-hydroxy-hexanoyl)-sphing-4-enine + UDP-alpha-D-galactose => N-(2-hydroxy-hexanoyl)-beta-D-galactosyl-sphing-4-enine + UDP + H(+) [RHEA:43400] PMID:8713090
  N-(2-hydroxy-hexanoyl)-sphinganine + UDP-alpha-D-galactose => N-(2-hydroxyhexanoyl)-beta-D-galactosylsphinganine + UDP + H(+) [RHEA:43404] PMID:8713090
  an N-acyl-sphingoid base + UDP-alpha-D-galactose = a beta-D-Gal-(1<->1')-ceramide + UDP + H(+) [RHEA:48344]
  Location: Membrane; Single-pass membrane protein. Endoplasmic reticulum
  Function: Catalyzes the transfer of galactose to ceramide, a key enzymatic step in the biosynthesis of galactocerebrosides, which are abundant sphingolipids of the myelin membrane of the central nervous system and peripheral nervous system. Galactosylates both hydroxy- and non-hydroxy fatty acid-containing ceramides and diglycerides (PubMed:8713090).
  Evidence for the pathway: experimental (PMID:7694285, PMID:8713090)

Pathway: galactosylceramide biosynthesis (sphingolipid metabolism) in Rattus norvegicus (Rat).
